CHAC1 (ChaC, cation transport regulator homolog 1 (E. coli))
Signalling relations curated in SPIKE. Organism: Homo sapiens.

Interacts with: RHOXF2 (Y2H) [PMID 16189514]